# Potassium-transporting ATPase alpha chain 2 (gene ATP12A, UniProt P54707, HMDBP01301, locus 13q12.1-q12.3); also called Non-gastric H(+)/K(+) ATPase subunit alpha, Proton pump

Organism: Homo sapiens
Type: enzyme
EC: 7.2.2.19, 7.2.2.13
Location: Membrane; Multi-pass membrane protein
General function: Involved in ATP binding
Specific function: Catalyzes the hydrolysis of ATP coupled with the exchange of H(+) and K(+) ions across the plasma membrane. Responsible for potassium absorption in various tissues.
Domains: Hydrolase (PF00702), E1-E2_ATPase (PF00122), Cation_ATPase_C (PF00689), Cation_ATPase_N (PF00690)

## Pathways
Oxidative phosphorylation (map00190)

## Associated metabolites
Adenosine triphosphate; Potassium; ADP; Phosphate; Water; Pantoprazole

## Gene Ontology
Biological process: response to metal ion; potassium ion homeostasis; ion transmembrane transport; ATP biosynthetic process; response to organic cyclic compound
Cellular component: hydrogen:potassium-exchanging ATPase complex; apical plasma membrane
Component: membrane; membrane part; intrinsic to membrane; integral to membrane; cell part
Function: catalytic activity; transmembrane transporter activity; substrate-specific transmembrane transporter activity; ion transmembrane transporter activity; cation transmembrane transporter activity; inorganic cation transmembrane transporter activity; hydrolase activity, acting on acid anhydrides, catalyzing transmembrane movement of substances; monovalent inorganic cation transmembrane transporter activity; atpase activity, coupled to transmembrane movement of ions; atpase activity, coupled to transmembrane movement of ions, phosphorylative mechanism; adenyl nucleotide binding; binding; hydrolase activity; nucleoside binding; purine nucleoside binding; adenyl ribonucleotide binding; atp binding; transporter activity; hydrolase activity, acting on acid anhydrides
Molecular function: hydrogen:potassium-exchanging ATPase activity; ATP binding; metal ion binding
Process: establishment of localization; nucleotide metabolic process; nucleoside phosphate metabolic process; nucleobase, nucleoside and nucleotide metabolic process; nucleobase, nucleoside, nucleotide and nucleic acid metabolic process; cellular nitrogen compound metabolic process; nitrogen compound metabolic process; metabolic process; purine nucleotide biosynthetic process; purine nucleoside triphosphate biosynthetic process; cation transport; ion transport; monovalent inorganic cation transport; purine ribonucleoside triphosphate biosynthetic process; atp biosynthetic process; purine nucleotide metabolic process; transport

## References
PMID 14702039, PMID 15489334, PMID 15057823, PMID 8045293, PMID 8838794, PMID 1847115, PMID 3035563, PMID 3036582, PMID 9872395